Pik3cg-Pik3r5 complex
Organism: Mus musculus
Source: CORUM 5.0

Subunits:
- Pik3cg
- Pik3r5